Reactions and enzymes of one metabolic pathway
1. (2S)-2-hydroxy-2-methyl-3-oxobutanoate = (3R)-3-hydroxybutan-2-one + CO2
   enzyme: acetolactate decarboxylase (EC 4.1.1.5) [Bacillus subtilis subsp. subtilis str. 168 alsD]
   note: natural substrates
   ids: KEGG R02948; MetaCyc ACETOLACTATE-DECARBOXYLASE-RXN; BRENDA BR309,BS1472
2. L-threo-3-methylaspartate = L-glutamate
   enzyme: methylaspartate mutase (EC 5.4.99.1)
   note: natural substrates
   ids: KEGG R00262; MetaCyc METHYLASPARTATE-MUTASE-RXN; SABIO-RK 767; BRENDA BR33
3. L-threo-3-methylaspartate = mesaconate + NH3
   enzyme: methylaspartate ammonia-lyase (EC 4.3.1.2)
   note: natural substrates
   ids: KEGG R03696; MetaCyc METHYLASPARTATE-AMMONIA-LYASE-RXN; BRENDA BR487
4. L-threo-3-Methylaspartate + 2-Oxoglutarate <=> Methyloxaloacetate + L-Glutamate
   enzyme: no enzyme assigned;  (EC 2.6.1)
   note: natural substrates
   ids: KEGG R04269; MetaCyc RXN-7751
5. 4-hydroxy-4-methyl-2-oxoglutarate = 2 pyruvate
   enzyme: 4-hydroxy-4-methyl-2-oxoglutarate aldolase (EC 4.1.3.17) [Saccharomyces cerevisiae S288C YER010C; Arabidopsis thaliana At3g02770, At5g16450, At5g56260]
   note: natural substrates
   ids: KEGG R00008; MetaCyc 4.1.3.17-RXN; SABIO-RK 6474; BRENDA BR3367
6. (2S)-2-hydroxy-2-methylbutanedioate = acetate + pyruvate
   enzyme: isocitrate lyase (EC 4.1.3.1) [Saccharomyces cerevisiae S288C ICL1; Escherichia coli K-12 aceA; Arabidopsis thaliana ICL]; citramalate lyase (EC 4.1.3.22)
   note: multi-step reaction (see R03153+R00237); natural substrates, multi-step reaction
   ids: KEGG R00325; MetaCyc CITRAMALATE-LYASE-RXN; BRENDA BR3370
7. (S)-2-Methylmalate = 2-methylfumarate + H2O
   enzyme: fumarate hydratase (EC 4.2.1.2) [Homo sapiens FH; Mus musculus Fh; Saccharomyces cerevisiae S288C FUM1; Escherichia coli K-12 fumA, fumB, fumC, fumD, fumE; Arabidopsis thaliana FUM1, FUM2; Bacillus subtilis subsp. subtilis str. 168 fumC]; (S)-2-methylmalate dehydratase (EC 4.2.1.34)
   note: natural substrates
   ids: KEGG R03693; MetaCyc S-2-METHYLMALATE-DEHYDRATASE-RXN; BRENDA BR414
8. Acetyl-CoA + (S)-2-Methylmalate <=> Acetate + (3S)-Citramalyl-CoA
   enzyme: citramalate CoA-transferase (EC 2.8.3.11)
   note: first step of two-step reaction (R03153+R00237, R00325, ec 4.1.3.22); natural substrates
   ids: KEGG R03153; MetaCyc CITRAMALATE-COA-TRANSFERASE-RXN
9. (R)-2-Methylmalate = 2-methylmaleate + H2O
   enzyme: maleate hydratase (EC 4.2.1.31); (R)-2-methylmalate dehydratase (EC 4.2.1.35)
   note: natural substrates
   ids: KEGG R03896; MetaCyc R-2-METHYLMALATE-DEHYDRATASE-RXN; SABIO-RK 3641; BRENDA BR415
10. (R)-2-Methylmalate + CO2 <=> Parapyruvate + H2O
   enzyme: no enzyme assigned
   note: unclear reaction; natural substrates
   ids: KEGG R03995
11. trans-aconitate = cis-aconitate
   enzyme: aconitate DELTA-isomerase (EC 5.3.3.7)
   note: delta2-delta3-allylic rearrangement, not cis-trans interconversion; natural substrates
   ids: KEGG R02244; MetaCyc ACONITATE-DELTA-ISOMERASE-RXN; SABIO-RK 2214; BRENDA BR5
12. (2R,3S)-2-methylmalyl-CoA = propanoyl-CoA + glyoxylate
   enzyme: malyl-CoA lyase (EC 4.1.3.24)
   note: natural substrates
   ids: KEGG R00934; MetaCyc RXN-8961; SABIO-RK 1252; BRENDA BR50832
13. (2R,3S)-2-methylmalyl-CoA = 2-methylfumaryl-CoA + H2O
   enzyme: 2-methylfumaryl-CoA hydratase (EC 4.2.1.148); 3-methylfumaryl-CoA hydratase (EC 4.2.1.153)
   note: natural substrates
   ids: KEGG R05076; MetaCyc RXN-8960; BRENDA BR51001
14. succinyl-CoA + (S)-citramalate = succinate + (S)-citramalyl-CoA
   enzyme: succinyl-CoA-L-malate CoA-transferase (EC 2.8.3.22)
   note: natural substrates
   ids: KEGG R03154; MetaCyc 2.8.3.7-RXN; BRENDA BR50974
15. Succinyl-CoA + Itaconate <=> Succinate + Itaconyl-CoA
   enzyme:  (EC 2.8.3); succinyl-CoA-D-citramalate CoA-transferase (EC 2.8.3.20); succinyl-CoA-L-malate CoA-transferase (EC 2.8.3.22)
   note: natural substrates
   ids: KEGG R02407; MetaCyc RXN-8987
16. 3-methyloxaloacetate = 2-oxobutanoate + CO2
   enzyme: no enzyme assigned; oxaloacetate decarboxylase (EC 4.1.1.112) [Homo sapiens FAHD1; Mus musculus Fahd1; Saccharomyces cerevisiae S288C YER010C; Escherichia coli K-12 eda; Arabidopsis thaliana At3g02770, At5g16450, At5g56260; Bacillus subtilis subsp. subtilis str. 168 yisK]
   note: natural substrates
   ids: KEGG R00995; MetaCyc RXN-7746; BRENDA BS390752
17. 2-Oxobutanoate + Orthophosphate + Oxygen <=> Propanoyl phosphate + CO2 + Hydrogen peroxide
   enzyme:  (EC 1.2.3)
   note: natural substrates
   ids: KEGG R00993
18. Parapyruvate + Ammonia <=> 4-Hydroxy-4-methylglutamate + H2O
   enzyme: no enzyme assigned
   note: natural substrates
   ids: KEGG R05077
19. 4-Methylene-2-oxoglutarate + Ammonia <=> 4-Methyl-L-glutamate + H2O
   enzyme: no enzyme assigned
   note: natural substrates
   ids: KEGG R05079
20. Mesaconate + H2O <=> L-threo-3-Methylmalate
   enzyme: no enzyme assigned
   note: natural substrates
   ids: KEGG R03694
21. Mesaconate + CoA <=> 2-Methylfumaryl-CoA + H2O
   enzyme: no enzyme assigned
   note: natural substrates
   ids: KEGG R03695
22. 2 pyruvate = 2-acetolactate + CO2
   enzyme: pyruvate decarboxylase (EC 4.1.1.1) [Arabidopsis thaliana PDC1, PDC2, PDC3, PDC4]; acetolactate synthase (EC 2.2.1.6) [Saccharomyces cerevisiae S288C ILV2; Escherichia coli K-12 ilvB, ilvG, ilvH, ilvI, ilvM, ilvN; Arabidopsis thaliana ALS; Bacillus subtilis subsp. subtilis str. 168 ilvB, ilvH, alsS]
   note: TPP-dependent enzymatic reaction (R00014+R03050); TPP-dependent enzymatic reaction (R00014+R04672); natural substrates
   ids: KEGG R00006,R00226; MetaCyc ACETOLACTSYN-RXN; SABIO-RK 6473,749; BRENDA BR37100,BS386675
23. acetyl-CoA + pyruvate + H2O = CoA + (2R)-2-hydroxy-2-methylbutanedioate
   enzyme: 2-isopropylmalate synthase (EC 2.3.3.13) [Saccharomyces cerevisiae S288C LEU4, LEU9; Escherichia coli K-12 leuA; Arabidopsis thaliana IPMS1, IPMS2; Bacillus subtilis subsp. subtilis str. 168 leuA]; (R)-citramalate synthase (EC 2.3.3.21)
   note: natural substrates
   ids: KEGG R07399; MetaCyc RXN-7743; SABIO-RK 9043; BRENDA BR48833
24. (3S)-citramalyl-CoA = acetyl-CoA + pyruvate
   enzyme: malyl-CoA lyase (EC 4.1.3.24); (S)-citramalyl-CoA lyase (EC 4.1.3.25) [Homo sapiens CLYBL; Mus musculus Clybl]; (R)-citramalate synthase (EC 2.3.3.21)
   note: natural substrates
   ids: KEGG R00237; MetaCyc CITRAMALYL-COA-LYASE-RXN; SABIO-RK 530; BRENDA BR3372
25. 2-Methylmaleate + H2O <=> D-erythro-3-Methylmalate
   enzyme: no enzyme assigned; (R)-2-methylmalate dehydratase (EC 4.2.1.35)
   note: natural substrates
   ids: KEGG R03898; MetaCyc RXN-7744
26. 2-Methylmaleate + H2O <=> D-threo-3-Methylmalate
   enzyme: no enzyme assigned
   note: natural substrates
   ids: KEGG R03897
27. Parapyruvate <=> 4-Methylene-2-oxoglutarate + H2O
   enzyme: no enzyme assigned;  (EC 4.2.1)
   note: natural substrates
   ids: KEGG R05078; MetaCyc R108-RXN
28. cis-aconitate = itaconate + CO2
   enzyme: cis-aconitate decarboxylase (EC 4.1.1.6) [Homo sapiens ACOD1; Mus musculus Acod1]
   note: natural substrates
   ids: KEGG R02243; MetaCyc ACONITATE-DECARBOXYLASE-RXN; BRENDA BR320
29. propanoyl-CoA + H2O + glyoxylate = 2-hydroxyglutarate + CoA
   enzyme: 2-hydroxyglutarate synthase (EC 2.3.3.11)
   note: natural substrates
   ids: KEGG R00932; MetaCyc HYDGLUTSYN-RXN; BRENDA BR44120
30. itaconyl-CoA + H2O = (S)-citramalyl-CoA
   enzyme: itaconyl-CoA hydratase (EC 4.2.1.56) [Homo sapiens AUH; Mus musculus Auh]
   note: natural substrates
   ids: KEGG R02491; MetaCyc ITACONYL-COA-HYDRATASE-RXN; BRENDA BS429281
31. 2-Oxobutanoate + CO2 + NADH + H+ <=> D-erythro-3-Methylmalate + NAD+
   enzyme:  (EC 1.1.1); 3-isopropylmalate dehydrogenase (EC 1.1.1.85) [Saccharomyces cerevisiae S288C LEU2; Escherichia coli K-12 leuB; Arabidopsis thaliana IMDH1, IMDH2, IMDH3; Bacillus subtilis subsp. subtilis str. 168 leuB]
   note: natural substrates
   ids: KEGG R00994; MetaCyc RXN-7745
32. ATP + itaconate + CoA = ADP + phosphate + itaconyl-CoA
   enzyme: succinate-CoA ligase (ADP-forming) (EC 6.2.1.5) [Homo sapiens SUCLG1, SUCLA2; Mus musculus Suclg1, Sucla2; Saccharomyces cerevisiae S288C LSC1, LSC2; Escherichia coli K-12 sucC, sucD; Arabidopsis thaliana At5g08300, At5g23250, At2g20420; Bacillus subtilis subsp. subtilis str. 168 sucC, sucD]
   note: natural substrates
   ids: KEGG R02404; BRENDA BS416615
33. 4-methylene-L-glutamine + H2O = 4-methylene-L-glutamate + NH3
   enzyme: 4-methyleneglutaminase (EC 3.5.1.67)
   note: natural substrates
   ids: KEGG R02712; MetaCyc 4-METHYLENEGLUTAMINASE-RXN; BRENDA BR19254
34. ATP + 4-methylene-L-glutamate + NH3 = AMP + diphosphate + 4-methylene-L-glutamine
   enzyme: 4-methyleneglutamate-ammonia ligase (EC 6.3.1.7)
   note: natural substrates
   ids: KEGG R02711; MetaCyc 4-METHYLENEGLUTAMATE--AMMONIA-LIGASE-RXN; BRENDA BR98
35. 4-Methylene-L-glutamate <=> 4-Methylene-2-oxoglutarate
   enzyme: no enzyme assigned
   note: incomplete reaction; natural substrates
   ids: KEGG R02713
Gene names in square brackets are Swiss-Prot proteins with that EC number.

Pathway: C5-Branched dibasic acid metabolism (KEGG pathway; reactions matched in BKMS-react)